EBV-induced oncogenesis through the Wnt/Beta-catenin signaling pathway
Signaling pathways of EBV-induced oncogenesis. Yin Luo, et al. Cancer Cell Int. 2021;21:93. PMC7868022, F6

EBV-induced oncogenesis through the Wnt/β-catenin signaling pathway. The binding of Wnt and Frizzled protein will prompt LRP to phosphorylate and recruit protein complexes, and then these protein complexes will dissociate to release stable expression of β-catenin. Free β-catenin binds to TCF to activate the corresponding transcription after entering the nucleus. LMP2A inhibits the expression of GSK-3β through the PI3K/AKT signaling pathway, which interferes with the formation of protein complexes and promotes the accumulation of β-catenin in the nucleus to induce EMT. WTX can inhibit the expression of β-catenin, and LMP1 in transgenic mice will interfere with the inhibitory effect of WTX, resulting in the stable expression of β-catenin and leading to dysplasia

Text mining of the figure suggests these Homo sapiens genes: FZD5, FZD7, FZD9, FZD2, FZD3, FZD1, FZD4, FZD6, FZD8, FZD10, WNT1, WNT5A, WNT6, WNT7A, WNT8A, WNT8B, WNT10B, WNT2B, WNT16, WNT2, WNT3, WNT7B, WNT11, WNT9A, WNT9B, WNT4, WNT10A, WNT5B, WNT3A, PIK3CA, PIK3CG, PIK3R3, PIK3R4, PIK3CB, PIK3CD, PIK3R5, PIK3R6, AKT2, AKT3, AKT1, GSK3A, GSK3B, CSNK1A1, AXIN1, AXIN2, APC, CTNNB1, AMER1
